Organism: Homo sapiens
Source: Surfaceome, functional category of intercellular communication
Parent category: receptor

Members (282):
ACKR1, ACKR2, ACKR3, ACKR4, ADORA1, ADORA2A, ADORA2B, ADRA1A, ADRA1B, ADRA1D, ADRA2A, ADRA2B, ADRA2C, ADRB1, ADRB2, ADRB3, AGTR1, AGTR2, APLNR, AVPR1A, AVPR1B, AVPR2, BDKRB1, BDKRB2, BRS3, C3AR1, C5AR1, C5AR2, CCKAR, CCKBR, CCR1, CCR10, CCR3, CCR4, CCR6, CCR7, CCR8, CCR9, CCRL2, CHRM1, CHRM2, CHRM3, CHRM4, CHRM5, CMKLR1, CMKLR2, CNR1, CNR2, CX3CR1, CXCR1
CXCR2, CXCR3, CXCR4, CXCR5, CXCR6, CYSLTR1, CYSLTR2, DRD1, DRD2, DRD3, DRD4, DRD5, EDNRA, EDNRB, F2R, F2RL1, F2RL2, F2RL3, FFAR1, FFAR2, FFAR3, FFAR4, FPR1, FPR2, FPR3, FSHR, GALR1, GALR2, GALR3, GHSR, GNRHR, GNRHR2, GPBAR1, GPER1, GPR101, GPR119, GPR12, GPR132, GPR139, GPR141, GPR142, GPR146, GPR148, GPR15, GPR150, GPR151, GPR152, GPR153, GPR161, GPR162
GPR17, GPR171, GPR173, GPR174, GPR176, GPR18, GPR182, GPR183, GPR19, GPR20, GPR21, GPR22, GPR25, GPR26, GPR27, GPR3, GPR31, GPR32, GPR33, GPR34, GPR35, GPR37, GPR37L1, GPR39, GPR4, GPR42, GPR45, GPR50, GPR52, GPR55, GPR6, GPR61, GPR62, GPR63, GPR65, GPR68, GPR75, GPR78, GPR82, GPR83, GPR84, GPR85, GPR87, GPR88, GRPR, HCAR1, HCAR2, HCAR3, HCRTR1, HCRTR2
HRH1, HRH2, HRH3, HRH4, HTR1A, HTR1B, HTR1D, HTR1E, HTR1F, HTR2A, HTR2B, HTR2C, HTR4, HTR5A, HTR6, HTR7, KISS1R, LGR4, LGR5, LGR6, LHCGR, LPAR1, LPAR2, LPAR3, LPAR4, LPAR5, LPAR6, LTB4R, LTB4R2, MAS1, MAS1L, MC1R, MC2R, MC3R, MC4R, MC5R, MCHR1, MCHR2, MLNR, MRGPRD, MRGPRE, MRGPRF, MRGPRG, MRGPRX1, MRGPRX2, MRGPRX3, MRGPRX4, MTNR1A, MTNR1B, NMBR
NMUR1, NMUR2, NPBWR1, NPBWR2, NPFFR1, NPFFR2, NPSR1, NPY1R, NPY2R, NPY4R, NPY5R, NPY6R, NTSR1, NTSR2, OPN1LW, OPN1MW, OPN1SW, OPN3, OPN4, OPN5, OPRD1, OPRK1, OPRL1, OPRM1, OXER1, OXGR1, OXTR, P2RY1, P2RY10, P2RY11, P2RY12, P2RY13, P2RY14, P2RY2, P2RY4, P2RY6, P2RY8, PRLHR, PROKR1, PROKR2, PTAFR, PTGDR, PTGDR2, PTGER1, PTGER2, PTGER3, PTGER4, PTGFR, PTGIR, QRFPR
RGR, RHO, RRH, RXFP1, RXFP2, RXFP3, RXFP4, S1PR1, S1PR2, S1PR3, S1PR4, S1PR5, SSTR1, SSTR2, SSTR3, SSTR4, SSTR5, SUCNR1, TAAR1, TAAR2, TAAR5, TAAR6, TAAR8, TAAR9, TACR1, TACR2, TACR3, TBXA2R, TRHR, TSHR, UTS2R, XCR1

Category: rhodopsin